Transferred to 1.8.4.11
EC 1.8.4.6
Class: Oxidoreductases > Acting on a sulfur group of donors > With a disulfide as acceptor

Comment
  Transferred entry: protein-methionine-S-oxide reductase. Proved to be due to EC 1.8.4.11, peptide-methionine (S)-S-oxide reductase

History
  EC 1.8.4.6 created 1984, deleted 2006
